Non-canonical functions of cell cycle cyclins and cyclin-dependent kinases
Non-canonical functions of cell cycle cyclins and cyclin-dependent kinases. Per Hydbring, et al. Nat Rev Mol Cell Biol. ;17(5):280-292. PMC4841706, Figure 5

Cyclin–CDK complexes display opposing roles in controlling mitochondrial function. Whereas their activity promotes the expression of the NRF1 factor through the pRB–E2F pathway, cyclin D1-CDK4 can also directly phosphorylate and inactivate NRF1, leading to decreased transcription of mitochondrial proteins by mitochondrial transcription factor A (mtTFA). Moreover, although the activity of mitochondria is directly stimulated by cyclin B1–CDK1, cyclin D1 binding to voltage-dependent anion channel protein (VDAC) prevents hexokinase 2 activation and the use of glucose in mitochondria. In pancreatic beta cells, cyclin D–CDK4 complexes promote insulin secretion through the E2F-mediated expression of the potassium ATP channel component Kir6.2. Insulin, in turn, induces the expression of D-type cyclins through a positive feedback loop. In adipocytes, adipogenesis is inhibited by the interaction of cyclin D1 with the histone acetyltransferase p300, which leads to inhibition of the transcription factor peroxisome proliferator-activated receptor γ (PPARγ). Conversely, adipogenesis is activated by cyclin D3–CDK4 -mediated PPARγ phosphorylation. Gluconeogenesis is inhibited in hepatocytes through the cyclin D1–CDK4-dependent phosphorylation and activation of the acetyltransferase GCN5, which acetylates and inactivates the transcription factor PPARγ coactivator-1α (PGC1α). In addition, cyclin D1 can bind and inactivate the transcription factor hepatocyte nuclear factor-4α (HNF4α), resulting in deficient lipid metabolism.

Possible Homo sapiens genes, matched automatically to the figure's text: CCND1, CCND3, CDK4, NRF1, CCNB1, CDK1
